Caption: Paradoxical activation of the MAPK/ERK pathway in tumours treated with RAF inhibitors. a | In cells with mutant RAS, BRAF is typically sequestered in the cytosol and is kept inactive either through autophosphorylation or by phophorylating another protein that keeps it in an inactive state. One study has demonstrated that inhibiting BRAF in the presence of a mutated or growth-factor-activated RAS leads to relief of BRAF autoinhibition and, consequently, its recruitment to the plasma membrane where it dimerizes with and hyperactivates CRAF. b | Another suggested mechanism is focused around conformational changes in BRAF and CRAF caused by physical binding of the RAF inhibitor, promoting dimer formation between an uninhibited CRAF protomer and an inhibitor-bound BRAF or CRAF. At low concentrations, the drug binds only one RAF protomer and leads to transactivation of the other. At high concentrations, the drug binds and inhibits both RAF members of the dimer, blocking the signalling complex entirely.,
Paper: Paradoxical oncogenesis and the long term consequences of BRAF inhibition in melanoma. Geoffrey T. Gibney, et al. Nat Rev Clin Oncol. ;10(7):390-399. PMC3983565, F2
Pathway figure: Paradoxical activation of the MAPK/ERK pathway in tumours treated with RAF inhibitors
